Relations of Homo sapiens CPQ in Comparative Toxicogenomics Database, through Pathway Commons
Pathway Commons computed the links between genes from records about chemicals. Many just mean that two genes share a chemical or a treatment in the cited papers.

CPQ has its expression controlled by NOG [PMID 27188386].
CPQ is affected by 4,4'-sulfonyldiphenol [PMID 34186270]; Aflatoxin B2 alpha [PMID 30157460]; Bisphenol B [PMID 34186270]; Dasatinib [PMID 20579391]; N(alpha)-methyl-L-tryptophan [PMID 31054353]; O-methyleugenol [PMID 32234424]; Zinc deficiency [PMID 18356318]; aflatoxin B1 [PMID 19770486, 20106945, 21641981, 30157460]; aristolochic acid A [PMID 33212167]; benzo[a]pyrene [PMID 19770486, 21632981, 26238291, 30157460, 32234424]; bis(2-ethylhexyl) phthalate [PMID 31163220]; bisphenol A [PMID 31601247, 34186270]; bisphenol F [PMID 34186270]; cisplatin [PMID 27392435]; copper(II) sulfate [PMID 19549813]; cyclosporin A [PMID 19770486, 20106945]; dicrotophos [PMID 28302478]; dorsomorphin [PMID 27188386]; doxorubicin [PMID 29803840]; folic acid [PMID 21867686]; fulvestrant [PMID 31601247]; lead(0) [PMID 28903495]; nickel atom [PMID 24768652]; ozone [PMID 35430440]; phenylmercury acetate [PMID 27188386].
CPQ is affected by quercetin [PMID 21632981]; silicon dioxide [PMID 25895662]; tert-butyl hydroperoxide [PMID 15336504]; valproic acid [PMID 28001369, 29154799].